Organism: Escherichia coli K-12 MG1655
Source: RegulonDB 14.5
Location: 1925440-1926782, forward strand
Promoter sequences: the transcription start is the capital letter

Genes in order:
1. yobB (b1843): putative carbon-nitrogen hydrolase family protein YobB
2. exoX (b1844): exonuclease X

Transcription units:
- yobB, exoX; repressed by OmpR-P. Weak evidence.

Operon: yobB-exoX
